Pathway: Carbohydrate degradation
Organism: Clostridium botulinum (strain 657 / Type Ba4)

Class: Carbohydrate degradation

Member: 5-deoxyribose 1-phosphate isomerase, gene drdI (CLJ_B1311), UniProt C3KTV5, EC 5.3.1.-
  5-deoxy-alpha-D-ribose 1-phosphate => 5-deoxy-D-ribulose 1-phosphate [RHEA:61296]
  Function: Catalyzes the isomerization of 5-deoxy-alpha-D-ribose 1-phosphate to 5-deoxy-D-ribulose 1-phosphate, as part of a 5-deoxyribose salvage pathway that recycles this toxic radical SAM enzyme by-product to mainstream metabolites.
  Evidence for the pathway: by sequence model
